Curated chemical-gene interactions, Comparative Toxicogenomics Database
Organism: Sus scrofa

Interactions in context:
- the compound inhibits the reaction [Excitatory Amino Acid Agents results in increased activity of CASP3 protein] (PMID 16371440)

Compound: sodium boranocarbonate (MeSH C503854)
